One subsystem of iECNA114_1301, a genome-scale metabolic model of Escherichia coli NA114: 19 reactions and 19 genes.
The model file names no subsystems; reactions are grouped by the subsystem or pathway that their identifiers have in BiGG, VMH, KEGG or MetaCyc, so a group may be only a fragment of its pathway.

reaction | equation | compartment | EC | gene rule | PMID
Aspartate kinase | L-Aspartate + ATP ⇌ 4-Phospho-L-aspartate + ADP | cytosol | 2.7.2.4 | thrA [ECNA114_4646] or metL [ECNA114_4079] or lysC [ECNA114_4180] | -
Aspartate-semialdehyde dehydrogenase | L-Aspartate 4-semialdehyde + NADP+ + Phosphate ⇌ 4-Phospho-L-aspartate + H+ + NADPH | cytosol | 1.2.1.11 | asd [ECNA114_3543] | -
L-allo-threonine dehydrogenase | L-Allo-threonine + NADP+ ⇌ L-2-Amino-3-oxobutanoate + H+ + NADPH | cytosol | 1.1.1.381 | ydfG [ECNA114_1620] | -
L-2-amino-3-oxobutanoate decarboxylation (spontaneous) | L-2-Amino-3-oxobutanoate + H+ → Aminoacetone + CO2 | cytosol | 1.1.1.381 | none (spontaneous) | -
Aminopropanol dehydrogenase reversible | Aminoacetone + H+ + NADH ⇌ 1-Aminopropan-2-ol + NAD+ | cytosol | 2.3.1.37, 1.1.1.75 | gldA [ECNA114_4086] | -
Homoserine dehydrogenase (NADPH) | L-Homoserine + NADP+ ⇌ L-Aspartate 4-semialdehyde + H+ + NADPH | cytosol | 1.1.1.3 | metL [ECNA114_4079] or thrA [ECNA114_4646] | -
Dihydrodipicolinate synthase | L-Aspartate 4-semialdehyde + Pyruvate → 2,3-Dihydrodipicolinate + 2 H2O + H+ | cytosol | - | dapA [ECNA114_2563] | -
Dihydrodipicolinate reductase (NADPH) | 2,3-Dihydrodipicolinate + H+ + NADPH → NADP+ + 2,3,4,5-Tetrahydrodipicolinate | cytosol | 1.3.1.26 | dapB [ECNA114_0016] | -
Tetrahydrodipicolinate succinylase | H2O + Succinyl-CoA + 2,3,4,5-Tetrahydrodipicolinate → CoA + N-Succinyl-2-L-amino-6-oxoheptanedioate | cytosol | 2.3.1.117 | dapD [ECNA114_0155] | -
Succinyldiaminopimelate transaminase | 2-Oxoglutarate + N-Succinyl-LL-2,6-diaminoheptanedioate ⇌ L-Glutamate + N-Succinyl-2-L-amino-6-oxoheptanedioate | cytosol | 2.6.1.17 | argD1 [ECNA114_3462] | -
Homoserine kinase | ATP + L-Homoserine → ADP + H+ + O-Phospho-L-homoserine | cytosol | 2.7.1.39 | thrB [ECNA114_4647] | -
Threonine synthase | H2O + O-Phospho-L-homoserine → Phosphate + L-Threonine | cytosol | 4.2.3.1 | thrC [ECNA114_4648] | -
Threonine aldolase | L-Threonine → Acetaldehyde + Glycine | cytosol | 4.1.2.5, 4.1.2.48 | glyA [ECNA114_2624] or ybjU [ECNA114_0812] | -
Phospho-L-threonine phosphatase (periplasmic) | H2O + L-Threonine O-3-phosphate → Phosphate + L-Threonine | periplasm | 3.1.3 | aphA [ECNA114_4227] | -
Succinyl-diaminopimelate desuccinylase | H2O + N-Succinyl-LL-2,6-diaminoheptanedioate → LL-2,6-Diaminoheptanedioate + Succinate | cytosol | 3.5.1.18 | dapE [ECNA114_2556] | -
Diaminopimelate epimerase | LL-2,6-Diaminoheptanedioate ⇌ Meso-2,6-Diaminoheptanedioate | cytosol | 5.1.1.7 | dapF [ECNA114_3946] | -
Diaminopimelate decarboxylase | Meso-2,6-Diaminoheptanedioate + H+ → CO2 + L-Lysine | cytosol | 4.1.1.20 | lysA [ECNA114_2898] | -
Lysine decarboxylase | H+ + L-Lysine → 1,5-Diaminopentane + CO2 | cytosol | 4.1.1.18 | ldcC [ECNA114_0176] | -
L-allo-Threonine Aldolase | L-Allo-threonine → Acetaldehyde + Glycine | cytosol | - | glyA [ECNA114_2624] or ybjU [ECNA114_0812] | -

Subsystem: Threonine and Lysine Metabolism